Relations of Homo sapiens LSAMP in Comparative Toxicogenomics Database, through Pathway Commons
This database curates links between chemicals and genes. Its gene-to-gene pairs are inferred by rule, often only because both genes are linked to the same chemical, so the cited papers may not show a direct effect.

LSAMP has its expression controlled by NOG [PMID 27188386].
LSAMP is affected by 2-palmitoylglycerol [PMID 37199045]; 4,4'-sulfonyldiphenol [PMID 31601247]; Aflatoxin B2 alpha [PMID 30157460]; Arsenic [PMID 25304211]; Arsenic Trioxide [PMID 26705709]; CGP 52608 [PMID 28238834]; Dasatinib [PMID 20579391]; Delta(9)-tetrahydrocannabinol [PMID 29691375]; N(alpha)-methyl-L-tryptophan [PMID 31054353]; N-methyl-4-phenylpyridinium [PMID 24810058]; acrylamide [PMID 28959563, 32763439]; aflatoxin B1 [PMID 30157460]; all-trans-retinoic acid [PMID 21934132, 23724009]; aristolochic acid A [PMID 33212167]; benzo[a]pyrene [PMID 27901495, 30157460]; benzo[e]pyrene [PMID 30157460]; bis(2-ethylhexyl) phthalate [PMID 31163220]; bisphenol A [PMID 31601247]; butanal [PMID 26079696]; dorsomorphin [PMID 27188386]; doxorubicin [PMID 29803840]; entinostat [PMID 26272509, 27188386]; formaldehyde [PMID 27905399]; fulvestrant [PMID 31601247]; lead(0) [PMID 28903495].
LSAMP is affected by mercury dibromide [PMID 26272509, 27188386]; methapyrilene [PMID 30157460]; methotrexate [PMID 24449571]; methylmercury chloride [PMID 28001369]; nickel atom [PMID 24768652, 25583101]; phenylmercury acetate [PMID 26272509, 27188386]; silicon dioxide [PMID 25895662]; sodium arsenite [PMID 28589171]; thapsigargin [PMID 22378314]; valproic acid [PMID 17963808, 23665938, 24383497, 25979313, 27188386, 28001369].
LSAMP is in a complex with RORA.